Category: lipid droplet
Organism: Homo sapiens
Source: Ramilowski location, location

Members (16):
ATG2A, ATG2B, CIDEA, CIDEC, FAF2, GIMAP2, GIMAP7, HILPDA, LMLN, PITPNM1, PLIN3, PLIN5, PNPLA2, SIGMAR1, STARD13, TMT1A